Oxatomide H1-Antihistamine Action
Source: PathBank, through Pathway Commons. Organism: Homo sapiens.
Genes (8): GNAQ, GNB1, GNG2, HRH1, ITPR1, NFKB1, PLCB1, PRKCB
Small molecules (5): 1,2-diacyl-sn-glycerol; 1-phosphatidyl-1D-myo-inositol 4,5-bisphosphate; 1D-myo-inositol 1,4,5-trisphosphate; calcium(2+); histamine
Pathway Commons derived these pairs by rule from the database's reactions. Any PMIDs belong to those reactions, and may not test the pair.

Relations between its molecules:
histamine affects HRH1 [PMID 2419744, 11238657, 12147327, 16354729, 18360087, 23333628].
1-phosphatidyl-1D-myo-inositol 4,5-bisphosphate is consumed under control of PLCB1 [PMID 11672421, 11752597, 15219998, 15343367, 17376402].
1-phosphatidyl-1D-myo-inositol 4,5-bisphosphate is used to produce 1D-myo-inositol 1,4,5-trisphosphate [PMID 7486687, 10579907, 11399424, 11672421, 11752597, 13678960 and 5 more]; 1,2-diacyl-sn-glycerol.
PLCB1 controls production of 1D-myo-inositol 1,4,5-trisphosphate [PMID 1319997, 1328213, 1708307, 2558572, 3144974, 7683662 and 35 more]; 1,2-diacyl-sn-glycerol [PMID 1333955, 1374290, 1376928, 1599430, 1644792, 1705565 and 20 more].
ITPR1 controls transport of the chemical calcium(2+) [PMID 1693919, 11413485, 12471263, 15545263, 16920709, 17429043 and 5 more].
Found in complexes with one another: GNAQ, GNB1, GNG2, HRH1 [PMID 7972043, 9238069, 10518015, 15004227, 15782186, 16099817 and 3 more].
GNAQ interacts with PLCB1 [PMID 11753430, 12193606, 16754659].
NFKB1 interacts with PRKCB.